Organism: Homo sapiens
Source: CORUM
Cell line: HEK293 cells
Purification: coimmunoprecipitation
Reference: PMID 25043814

Subunits (3):
- MAP2K4 (mitogen-activated protein kinase kinase 4): Dual specificity mitogen-activated protein kinase kinase 4
- MAP3K3 (mitogen-activated protein kinase kinase kinase 3): Mitogen-activated protein kinase kinase kinase 3
- NBR1 (NBR1 autophagy cargo receptor): Next to BRCA1 gene 1 protein

Complex: MAP2K4-MAP3K3-NBR1 complex
Synonyms: NBR1-MEKK3-MKK4 complex
Functions: inflammatory response; regulation of JNK cascade
